Automatic matches of the figure's words to Homo sapiens gene names (unchecked): GSK3B, PI3, SRF

Caption: The mechanism of t-AUCB regulation of ischemic arrhythmia. T-AUCB, a preparation of sEHis, regulates microRNA-1 by regulating SRF and the PI3Kα/Akt/GSK3β pathway, thereby reducing the size of myocardial infarction and inhibiting ischemic arrhythmias. During this process, the PI3Kα/Akt/GSK3β pathway and SRF interact with each other. SRF indicates serum response factor; shSRF indicates SRF small hairpin; siSRF indicates SRF small interfering RNA; wortmannin is the inhibitor of PI3K; HS173 indicates PI3Kα inhibitor; MK2206 is the inhibitor of Akt; TWS119 is the inhibitor of GSK3β.
Paper: Soluble Epoxide Hydrolase Inhibitors Regulate Ischemic Arrhythmia by Targeting MicroRNA-1. Yanying Chen, et al. Front Physiol. 2021;12:717119. PMC8502875, F5
Pathway figure: Soluble Epoxide Hydrolase Inhibitors Regulate Ischemic Arrhythmia by Targeting MicroRNA-1
